Phosphatidylinositol 3-kinase catalytic subunit type 3

Organism: Homo sapiens
Cofactors: Manganese

Subunits:
Phosphatidylinositol 3-kinase catalytic subunit type 3 (PIK3C3, UniProt Q8NEB9), EC 2.7.1.137. Catalytic subunit of the PI3K complex. Involved in the transport of lysosomal enzyme precursors to lysosomes
Phosphoinositide 3-kinase regulatory subunit 4 (PIK3R4, UniProt Q99570), EC 2.7.11.1. Regulatory subunit of the PI3K complex. May regulate membrane trafficking late in the endocytic pathway
Beclin-1 (BECN1, UniProt Q14457). Plays a central role in autophagy. Required for the abcission step in cytokinesis. May play a role in antiviral host defense. Protects against infection by a neurovirulent strain of Sindbis virus.
Activating molecule in BECN1-regulated autophagy protein 1 (AMBRA1, UniProt Q9C0C7)

Reactions catalysed:
1-Phosphatidyl-D-myo-inositol + Adenosine triphosphate => 1-Phosphatidyl-1D-myo-inositol 3-phosphate + Adenosine diphosphate
PI(16:0/18:1(9Z)) + Adenosine triphosphate => PIP[3'](16:0/18:1(9Z)) + Adenosine diphosphate
PI(16:0/18:1(9Z)) + Adenosine triphosphate => PIP(18:1(9Z)/16:0) + Adenosine diphosphate